Organism: Caenorhabditis elegans

Member: Probable glutaryl-CoA dehydrogenase, mitochondrial, gene F54D5.7, UniProt Q20772, EC 1.3.8.6
  glutaryl-CoA + oxidized [electron-transfer flavoprotein] + 2 H(+) = (2E)-butenoyl-CoA + reduced [electron-transfer flavoprotein] + CO2 [RHEA:13389]
  Cofactors: FAD
  Location: Mitochondrion matrix

Pathway: tryptophan metabolism (amino-acid metabolism) in Caenorhabditis elegans.
